Relations between molecules in a Homo sapiens pathway from INOH.
Pathway Commons derived these pairs by rule from the database's reactions. Any PMIDs belong to those reactions, and may not test the pair. Where INOH names a whole class, such as kinases, every member is listed, tested or not.

Found in complexes with one another: NFKB1, RELA [PMID 9556555, 9738011, 11973130, 12620219, 12972430, 14707079 and 3 more].

Genes (2): NFKB1, RELA

Pathway: Gene expression of c-FLIP ( TNFR1 signaling pathway )